CREBRF: pathway-derived functional interactions
Reactome functional interaction network. Organism: Homo sapiens.

CREBRF is acted on by [expression control] MAX, STAT1, USF1, USF2.
CREBRF is functionally linked, without direction, to [same complex, shared input] CREB3.